# Emedastine difumarate (JP18/USP)
KEGG drug D02249
Also called: Daren (TN); Emadine (TN)

Properties:
Formula: C17H26N4O. (C4H4O4)2
Exact mass: 534.2326
Mol weight: 534.5589

Efficacy:
Antiallergic, Antiasthmatic, H1 receptor antagonist

Targets:
HRH1

Pathways of the targets:
Neuroactive ligand-receptor interaction (hsa04080)
Inflammatory mediator regulation of TRP channels (hsa04750)

Interactions:
Drug interaction

Class:
Anti-allergic agent
DG01557  Histamine receptor antagonist
DG01482  Histamine receptor H1 antagonist
Dermatological agent
DG03243  Atopic dermatitis agent

Classification:
Anatomical Therapeutic Chemical (ATC) classification > S SENSORY ORGANS > S01 OPHTHALMOLOGICALS > S01G DECONGESTANTS AND ANTIALLERGICS > S01GX Other antiallergics > S01GX06 Emedastine
Therapeutic category of drugs in Japan > 4  Agents affecting cellular function > 44  Allergic agents > 449  Miscellaneous > 4490  Miscellaneous
Classification of Japanese OTC drugs > Allergic agents > 52 Antihistamine based drugs
Risk category of Japanese OTC drugs > Second-class OTC drugs > Inorganic and organic chemicals > Emedastine
Drug groups > Anti-allergic agent > DG01557  Histamine receptor antagonist > DG01482  Histamine receptor H1 antagonist > DG01144  Emedastine
Drug groups > Dermatological agent > DG03243  Atopic dermatitis agent
Drug classes > Anti-allergic agent > DG01482  Histamine receptor H1 antagonist
Drug classes > Dermatological agent > DG03243  Atopic dermatitis agent
Target-based classification of drugs > G Protein-coupled receptors > Rhodopsin family > Histamine > HRH1
Drugs listed in the Japanese Pharmacopoeia > Chemicals
New drug approvals in Europe [br08329.html] > European public assessment reports (EPAR) authorised medicine
Rx-to-OTC switch list in Japan [br08314.html]

Comment:
Therapeutic category: 4490
ATC code: S01GX06
Chemical structure group: DG01144
Product (DG01144): D02249<JP>

Cross-references:
CAS: 87233-62-3
PubChem: 7849308
ChEBI: 59865
LigandBox: D02249
NIKKAJI: J253.817B
